Pathway figure: Inhibition of PI3K/Akt signaling suppresses epithelial-to-mesenchymal transition in hepatocellular carcinoma through the Snail/GSK-3/beta-catenin pathway
Paper: PMC7641573
Text mining of the figure suggests these Homo sapiens genes: CTNNB1, CDH2, CDH1
